LAPTM5: innate immunity interactions
Curated in InnateDB. Organism: Homo sapiens.

- LAPTM5 interacts with SMURF2 (physical association). two hybrid, PMID 15231748